Ortholog: 5-hydroxyisourate hydrolase / 2-oxo-4-hydroxy-4-carboxy-5-ureidoimidazoline decarboxylase
KEGG ortholog K13484
Symbol: TTHL
EC: 3.5.2.17, 4.1.1.97

## Reactions catalysed
5-Hydroxyisourate + H2O <=> 5-Hydroxy-2-oxo-4-ureido-2,5-dihydro-1H-imidazole-5-carboxylate (R06601)
5-Hydroxy-2-oxo-4-ureido-2,5-dihydro-1H-imidazole-5-carboxylate <=> (S)-Allantoin + CO2 (R06604)

## Pathways
Purine metabolism (map00230)
Metabolic pathways (map01100)

## Modules
Purine degradation, xanthine => urea (M00546)

## Functional classification
KEGG Orthology (KO) > Brite Hierarchies > Protein families: signaling and cellular processes > Transporters
Enzymes > 3. Hydrolases > 3.5  Acting on carbon-nitrogen bonds, other than peptide bonds > 3.5.2  In cyclic amides > 3.5.2.17  hydroxyisourate hydrolase
Enzymes > 4. Lyases > 4.1  Carbon-carbon lyases > 4.1.1  Carboxy-lyases > 4.1.1.97  2-oxo-4-hydroxy-4-carboxy-5-ureidoimidazoline decarboxylase
Transporters > Other transporters > Others

## Genes in model organisms
Arabidopsis thaliana (thale cress): TTL
Oryza sativa japonica (Japanese rice): 4333020

## Cross-references
GO: 0033971 0051997
TC: 9.B.35.1.3

## References
Pessoa J et al. Functional characterization of Arabidopsis thaliana transthyretin-like protein. BMC Plant Biol 10:30 (2010) doi:10.1186/1471-2229-10-30
